Serine/threonine-protein kinase PRKX (gene PRKX, UniProt P51817, HMDBP01498); also called Protein kinase PKX1

Organism: Homo sapiens
EC: 2.7.11.1
General function: Involved in ATP binding
Specific function: ATP + a protein = ADP + a phosphoprotein
Domains: Pkinase (PF00069)

Associated metabolites
Cyclic AMP; Adenosine triphosphate; ADP

Gene Ontology
Function: adenyl nucleotide binding; protein kinase activity; protein serine/threonine kinase activity; atp binding; adenyl ribonucleotide binding; purine nucleoside binding; nucleoside binding; kinase activity; transferase activity, transferring phosphorus-containing groups; transferase activity; binding; catalytic activity
Process: phosphorus metabolic process; phosphate metabolic process; phosphorylation; protein amino acid phosphorylation; cellular metabolic process; metabolic process

References
PMID 15489334, PMID 9302280, PMID 7633447